Pathway: polypeptide chain elongation
Organism: Streptococcus gordonii (strain Challis / ATCC 35105 / BCRC 15272 / CH1 / DL1 / V288)

Class: Protein biosynthesis

Member: Elongation factor P, gene efp (SGO_1863), UniProt A8AZB9
  Location: Cytoplasm
  Function: Involved in peptide bond synthesis. Stimulates efficient translation and peptide-bond synthesis on native or reconstituted 70S ribosomes in vitro. Probably functions indirectly by altering the affinity of the ribosome for aminoacyl-tRNA, thus increasing their reactivity as acceptors for peptidyl transferase.
  Evidence for the pathway: by sequence model
